Relations of Homo sapiens IFITM4P in Comparative Toxicogenomics Database, through Pathway Commons
Gene-to-gene relations here were derived automatically, often by joining two papers through a shared chemical. They need not mean that one gene acts on the other.

IFITM4P has its expression controlled by INS [PMID 28628672].
IFITM4P is affected by 3-isobutyl-1-methyl-7H-xanthine [PMID 28628672]; 4,4'-sulfonyldiphenol [PMID 28628672]; 5-fluorouracil [PMID 16101138]; Lactic Acid [PMID 30851411]; benzo[a]pyrene [PMID 27901495]; bisphenol F [PMID 28628672]; dexamethasone [PMID 28628672]; indometacin [PMID 28628672]; silicon dioxide [PMID 25895662].